References for The Membrane Contact Site (MCS) Family (TC 1.R.1)

Castanzo, D.T., B. LaFrance, and A. Martin. (2020). The AAA+ ATPase Msp1 is a processive protein translocase with robust unfoldase activity. Proc. Natl. Acad. Sci. USA 117: 14970-14977.
Cockcroft, S. and P. Raghu. (2018). Phospholipid transport protein function at organelle contact sites. Curr. Opin. Cell Biol. 53: 52-60. [Epub: Ahead of Print]
Cohen, M.M. and D. Tareste. (2018). Recent insights into the structure and function of Mitofusins in mitochondrial fusion. F1000Res 7:.
Cohen, S., A.M. Valm, and J. Lippincott-Schwartz. (2018). Interacting organelles. Curr. Opin. Cell Biol. 53: 84-91. [Epub: Ahead of Print]
Daste, F., C. Sauvanet, A. Bavdek, J. Baye, F. Pierre, R. Le Borgne, C. David, M. Rojo, P. Fuchs, and D. Tareste. (2018). The heptad repeat domain 1 of Mitofusin has membrane destabilization function in mitochondrial fusion. EMBO Rep 19:.
Dederer, V. and M.K. Lemberg. (2021). Transmembrane dislocases: a second chance for protein targeting. Trends Cell Biol. 31: 898-911.
Driscoll, B., M.B. Fountain, I.N. Gates, R. Abdollahi, A.M. Langley, M.B. Owens, J.R. Christensen, and J. Salogiannis. (2025). Acyl-coA binding protein AcbdA is required for peroxisome hitchhiking on early endosomes in. Mol. Biol. Cell mbcE25040186. [Epub: Ahead of Print]
Elbaz-Alon, Y., Y. Guo, N. Segev, M. Harel, D.E. Quinnell, T. Geiger, O. Avinoam, D. Li, and J. Nunnari. (2020). PDZD8 interacts with Protrudin and Rab7 at ER-late endosome membrane contact sites associated with mitochondria. Nat Commun 11: 3645.
Freyre, C.A.C., P.C. Rauher, C.S. Ejsing, and R.W. Klemm. (2019). MIGA2 Links Mitochondria, the ER, and Lipid Droplets and Promotes De Novo Lipogenesis in Adipocytes. Mol. Cell. [Epub: Ahead of Print]
Goel, D. and S. Kumar. (2024). Advancements in unravelling the fundamental function of the ATAD3 protein in multicellular organisms. Adv Biol Regul 93: 101041.
Hanada, K. (2018). Lipid transfer proteins rectify inter-organelle flux and accurately deliver lipids at membrane contact sites. J Lipid Res 59: 1341-1366.
Hirabayashi, Y., S.K. Kwon, H. Paek, W.M. Pernice, M.A. Paul, J. Lee, P. Erfani, A. Raczkowski, D.S. Petrey, L.A. Pon, and F. Polleux. (2017). ER-mitochondria tethering by PDZD8 regulates Ca dynamics in mammalian neurons. Science 358: 623-630.
Huang, H., Q. Gao, X. Peng, S.Y. Choi, K. Sarma, H. Ren, A.J. Morris, and M.A. Frohman. (2011). piRNA-associated germline nuage formation and spermatogenesis require MitoPLD profusogenic mitochondrial-surface lipid signaling. Dev Cell 20: 376-387.
Jiang, T., N. Ruan, P. Luo, Q. Wang, X. Wei, Y. Li, Y. Dai, L. Lin, J. Lv, Y. Liu, and C. Zhang. (2024). Modulation of ER-mitochondria tethering complex VAPB-PTPIP51: Novel therapeutic targets for aging-associated diseases. Ageing Res Rev 98: 102320.
Khan, H., L. Chen, L. Tan, and Y.J. Im. (2021). Structural basis of human PDZD8-Rab7 interaction for the ER-late endosome tethering. Sci Rep 11: 18859.
Koshiba, T., S.A. Detmer, J.T. Kaiser, H. Chen, J.M. McCaffery, and D.C. Chan. (2004). Structural basis of mitochondrial tethering by mitofusin complexes. Science 305: 858-862.
Li, L., J. Zheng, X. Wu, and H. Jiang. (2019). Mitochondrial AAA-ATPase Msp1 detects mislocalized tail-anchored proteins through a dual-recognition mechanism. EMBO Rep 20:.
Matsumoto, S., K. Nakatsukasa, C. Kakuta, Y. Tamura, M. Esaki, and T. Endo. (2019). Msp1 Clears Mistargeted Proteins by Facilitating Their Transfer from Mitochondria to the ER. Mol. Cell 76: 191-205.e10.
Mattie, S., J. Riemer, J.G. Wideman, and H.M. McBride. (2018). A new mitofusin topology places the redox-regulated C terminus in the mitochondrial intermembrane space. J. Cell Biol. 217: 507-515.
McDowell, M.A., M. Heimes, G. Enkavi, &.#.1.9.3.;. Farkas, D. Saar, K. Wild, B. Schwappach, I. Vattulainen, and I. Sinning. (2023). The GET insertase exhibits conformational plasticity and induces membrane thinning. Nat Commun 14: 7355.
McKenna, M.J., S.I. Sim, A. Ordureau, L. Wei, J.W. Harper, S. Shao, and E. Park. (2020). The endoplasmic reticulum P5A-ATPase is a transmembrane helix dislocase. Science 369:.
Nazarko, T.Y., K. Ozeki, A. Till, G. Ramakrishnan, P. Lotfi, M. Yan, and S. Subramani. (2014). Peroxisomal Atg37 binds Atg30 or palmitoyl-CoA to regulate phagophore formation during pexophagy. J. Cell Biol. 204: 541-557.
Paul, P. and B. Tiwari. (2023). Organelles are miscommunicating: Membrane contact sites getting hijacked by pathogens. Virulence 14: 2265095.
Pietrangelo, A. and N.D. Ridgway. (2018). Bridging the molecular and biological functions of the oxysterol-binding protein family. Cell Mol Life Sci 75: 3079-3098.
Santos, H.J. and T. Nozaki. (2021). Interorganellar communication and membrane contact sites in protozoan parasites. Parasitol Int 83: 102372.
Sinning, I. and M.A. McDowell. (2022). Cryo-EM insights into tail-anchored membrane protein biogenesis in eukaryotes. Curr. Opin. Struct. Biol. 75: 102428.
Tamura, Y., S. Kawano, and T. Endo. (2018). Organelle contact zones as sites for lipid transfer. J Biochem. [Epub: Ahead of Print]
Wu, H., P. Carvalho, and G.K. Voeltz. (2018). Here, there, and everywhere: The importance of ER membrane contact sites. Science 361:.
Zhang, Y., X. Liu, J. Bai, X. Tian, X. Zhao, W. Liu, X. Duan, W. Shang, H.Y. Fan, and C. Tong. (2016). Mitoguardin Regulates Mitochondrial Fusion through MitoPLD and Is Required for Neuron.al Homeostasis. Mol. Cell 61: 111-124.
Zhu, R., L. Liu, T. Mao, X. Wang, Y. Li, T. Li, S. Lv, S. Zeng, N. Fu, N. Li, Y. Wang, M. Sun, and J. Zhang. (2024). Mfn2 regulates mitochondria and mitochondria-associated endoplasmic reticulum membrane function in neurodegeneration induced by repeated sevoflurane exposure. Exp Neurol 377: 114807.